Compound: L-Cysteate
KEGG compound C00506
Also called: L-Cysteic acid; 3-Sulfo-L-alanine; (R)-2-Amino-3-sulfopropionic acid

Properties:
* Formula: C3H7NO5S
* Exact mass: 169.0045
* Mol weight: 169.16

Reactions:
* L-Cysteine + Sulfite <=> Hydrogen sulfide + L-Cysteate (R00901, EC 4.4.1.10)
* L-Cysteate <=> Taurine + CO2 (R01682, EC 4.1.1.122, 4.1.1.15)
* L-Cysteate + 2-Oxoglutarate <=> 3-Sulfopyruvate + L-Glutamate (R02433, EC 2.6.1.1)
* L-Cysteate + NADH + H+ <=> 3-Sulfino-L-alanine + H2O + NAD+ (R02434)
* L-Cysteate + H2O <=> Pyruvate + HSO3- + Ammonia (R07634, EC 4.4.1.25)
* Dehydroalanine + 3'-Phosphoadenylyl sulfate <=> L-Cysteate + Adenosine 3',5'-bisphosphate (R08699)
* O-Phospho-L-serine + Sulfite <=> L-Cysteate + Orthophosphate (R09530, EC 2.5.1.76)

Pathways:
* Cysteine and methionine metabolism (map00270)
* Taurine and hypotaurine metabolism (map00430)
* Metabolic pathways (map01100)
* Neuroactive ligand-receptor interaction (map04080)

Cross-references:
* CAS: 13100-82-8
* PubChem: 3789
* ChEBI: 17285
* PDB-CCD: OCS[PDBj]
* J-GLOBAL: J8.084E
